A drug

[Properties]
* Formula: C24H27N3O4
* Exact mass: 421.2002
* Mol weight: 421.49

[Efficacy]
* Antineoplastic, Nervous system disease treatment, Histone deacetylase inhibitor

[Class]
* Antineoplastic
* DG03133  Histone deacetylase inhibitor

The drug described above: Givinostat (USAN/INN)
KEGG drug D12742

[Classification]
* Anatomical Therapeutic Chemical (ATC) classification > M MUSCULO-SKELETAL SYSTEM > M09 OTHER DRUGS FOR DISORDERS OF THE MUSCULO-SKELETAL SYSTEM > M09A OTHER DRUGS FOR DISORDERS OF THE MUSCULO-SKELETAL SYSTEM > M09AX Other drugs for disorders of the musculo-skeletal system > M09AX14 Givinostat
* Drug groups > Antineoplastic > DG03133  Histone deacetylase inhibitor > DG03284  Givinostat
* Target-based classification of drugs > Enzymes > Hydrolases (EC3) > Histone deacetylase > HDAC

[Comment]
* Treatment of Duchenne muscular dystrophy and polycythemia vera.
* ATC code: M09AX14
* Chemical structure group: DG03284
* Product (DG03284): D12743<US>

[Cross-references]
* CAS: 497833-27-9
* PubChem: 497621155
* PDB-CCD: QCM[PDBj]
